Reactions and enzymes of one metabolic pathway
-  (EC 2.8.2); aliphatic desulfoglucosinolate sulfotransferase (EC 2.8.2.38) [Arabidopsis thaliana SOT17, SOT18]: 3'-phosphoadenylyl sulfate + desulfo-4-methylthiobutyl glucosinolate = adenosine-3',5'-bisphosphate + 4-methylthiobutyl glucosinolate
   note: natural substrates
   ids: KEGG R08671; MetaCyc RXNQT-4329; BRENDA BS407934
- aliphatic glucosinolate S-oxygenase (EC 1.14.13.237) [Arabidopsis thaliana FMOGS-OX1, FMOGS-OX2, FMOGS-OX3, FMOGS-OX4, FMOGS-OX5]: glucoerucin + NADPH + H+ + O2 = glucoraphanin + NADP+ + H2O
   note: natural substrates
   ids: MetaCyc RXNQT-4334; BRENDA BS440251,BS440869
- no enzyme assigned: (E)-5-(methylsulfanyl)pentanal oxime + dioxygen + reduced [NADPH-hemoprotein reductase] = 1-(methylsulfanyl)-5-aci-nitropentane + oxidized [NADPH-hemoprotein reductase] + H2O
   note: natural substrates, generic, protein
   ids: MetaCyc RXN-11415
- homomethionine N-monooxygenase (EC 1.14.14.42) [Arabidopsis thaliana CYP79F1, CYP79F2]: L-dihomomethionine + dioxygen + reduced [NADPH-hemoprotein reductase] = (E)-5-(methylsulfanyl)pentanal oxime + H2O + CO2 + oxidized [NADPH-hemoprotein reductase]
   note: natural substrates, generic, protein
   ids: MetaCyc RXNQT-4309
-  (EC 1.14.11.M8): glucoraphanin + dioxygen = H+ + gluconapin + methanesulfonate
   note: The |FRAME:CPD-3746| product of this reaction is hypothetical. It is based on a general description of the reaction provided in |CITS: [11251105]|.; natural substrates
   ids: MetaCyc RXNQT-4341
- no enzyme assigned: gluconapin + dioxygen + reduced two electron carrier = xi-progoitrin + H2O + oxidized electron carrier
   note: natural substrates, generic
   ids: MetaCyc RXNQT-4343
- no enzyme assigned: 1-(methylsulfanyl)-5-aci-nitropentane + glutathione = (Z)-1-(glutathion-S-yl)-N-hydroxy-omega-(methylsulfanyl)pentan-1-imine + H2O
   note: natural substrates
   ids: MetaCyc RXN-11423
- no enzyme assigned: 4-hydroxybutylglucosinolate + benzoyl-CoA = 4-benzoyloxybutylglucosinolate + coenzyme A
   note: natural substrates
   ids: MetaCyc RXN-11447
- no enzyme assigned: xi-progoitrin + benzoyl-CoA = 2-benzoyloxy-3-butenylglucosinolate + coenzyme A
   note: natural substrates
   ids: MetaCyc RXN-11448
- no enzyme assigned: 4-hydroxybutylglucosinolate + sinapoyl-CoA = 4-sinapoyloxybutylglucosinolate + coenzyme A
   note: natural substrates
   ids: MetaCyc RXN-11449
- no enzyme assigned: xi-progoitrin + sinapoyl-CoA = 2-sinapoyloxy-3-butenylglucosinolate + coenzyme A
   note: natural substrates
   ids: MetaCyc RXN-11450
- N-hydroxythioamide S-beta-glucosyltransferase (EC 2.4.1.195) [Arabidopsis thaliana UGT74B1]: UDP-alpha-D-glucose + (Z)-omega-(methylsulfanyl)pentyl-thiohydroximate = H+ + 4-(methylsulfanyl)butyl-desulfoglucosinolate + UDP
   note: natural substrates
   ids: MetaCyc RXNQT-4324
- no enzyme assigned: glucoraphanin = 4-hydroxybutylglucosinolate
   note: This reaction is unbalanced. It is proposed in |CITS: [11251105]|.; natural substrates
   ids: MetaCyc RXNQT-4340
- glucosinolate gamma-glutamyl hydrolase (EC 3.4.19.16) [Arabidopsis thaliana GGP1, GGP2, GGP3]: (Z)-1-(glutathion-S-yl)-N-hydroxy-omega-(methylsulfanyl)pentan-1-imine + H2O = (Z)-1-(L-cysteinylglycin-S-yl)-N-hydroxy-omega-(methylsulfanyl)pentan-1-imine + L-glutamate
   note: natural substrates
   ids: MetaCyc RXN-11431
-  (EC 4.4.1.M2): (Z)-1-(L-cysteinylglycin-S-yl)-N-hydroxy-omega-(methylsulfanyl)pentan-1-imine + H2O = (Z)-omega-(methylsulfanyl)pentyl-thiohydroximate + L-seryl-glycine
   note: hypothetical reaction involving a C-S lyase. Co-product was not defined.; natural substrates
   ids: MetaCyc RXN-11439
- cysteinylglycine-S-conjugate dipeptidase (EC 3.4.13.23) [Homo sapiens LAP3; Mus musculus Lap3]: (Z)-1-(L-cysteinylglycin-S-yl)-N-hydroxy-omega-(methylsulfanyl)pentan-1-imine + H2O = (Z)-1-(L-cystein-S-yl)-N-hydroxy-omega-(methylsulfanyl)pentan-1-imine + glycine
   note: natural substrates
   ids: MetaCyc RXN-19588
- cysteine-S-conjugate beta-lyase (EC 4.4.1.13) [Homo sapiens KYAT1, KYAT3; Mus musculus Kyat1, Kyat3; Saccharomyces cerevisiae S288C IRC7, STR3; Escherichia coli K-12 malY, metC; Arabidopsis thaliana At3g57050; Bacillus subtilis subsp. subtilis str. 168 patB, metC]: (Z)-1-(L-cystein-S-yl)-N-hydroxy-omega-(methylsulfanyl)pentan-1-imine + H2O = (Z)-omega-(methylsulfanyl)pentyl-thiohydroximate + pyruvate + ammonium
   note: natural substrates
   ids: MetaCyc RXNQT-4319
Gene names in square brackets are Swiss-Prot proteins with that EC number.

Pathway: glucosinolate biosynthesis from dihomomethionine (MetaCyc pathway; reactions matched in BKMS-react)